C1x-C1y:*-O1a:C1x+N1x-C1x+N1x
KEGG reaction class RC02241 (atom-type changes at the reaction centre, the different atoms and the matched atoms)

## Substrate-product pairs
  4-Hydroxycyclophosphamide / Cyclophosphamide

## Reactions
  Cyclophosphamide + NADPH + H+ + Oxygen <=> 4-Hydroxycyclophosphamide + NADP+ + H2O (R08275)

## Pathways
  Drug metabolism - cytochrome P450 (rn00982)

## Orthologs
  cytochrome P450 family 3 subfamily A4 [EC:1.14.13.32 1.14.14.55 1.14.14.56 1.14.14.57 1.14.14.73 1.14.14.-] (K17689)
  cytochrome P450 family 2 subfamily B6 [EC:1.14.14.-] (K17709)
  cytochrome P450 family 2 subfamily C9 [EC:1.14.14.51 1.14.14.52 1.14.14.53 1.14.14.-] (K17719)
  cytochrome P450 family 2 subfamily C19 [EC:1.14.14.51 1.14.14.52 1.14.14.53 1.14.14.75 1.14.14.-] (K17721)
